pentadecanoate (Homo sapiens): relations recorded in Recon X
The pairs below are inferred automatically from reactions and complexes. Any citations are for those, not for the pair itself.

pentadecanoate is produced from adenosine 5'-monophosphate [PMID 15292367].
pentadecanoate is used to produce adenosine 5'-monophosphate [PMID 15292367].
pentadecanoate reacts with coenzyme A(4-) [PMID 15292367].